MNXR162153: Phospholipase D (18:1(9Z)/18:2(9Z,12Z)) (phosphatidylcholine)

Reaction: 1-9-octadecenoyl-2-9,12-octadecadienoyl-sn-glycerol-3-phosphate (MNXM1093555) + choline (MNXM90) = Phosphatidylcholine(18:1(9Z)/18:2(9Z,12Z)) (MNXM1093766) + H2O (WATER)
Not balanced or not checked.
Compounds:
- 1-9-octadecenoyl-2-9,12-octadecadienoyl-sn-glycerol-3-phosphate (MNXM1093555; biggM:pa1819Z182n6)
- choline (MNXM90; chebi:15354), C5H14NO, charge 1, SMILES C[N+](C)(C)CCO
- Phosphatidylcholine(18:1(9Z)/18:2(9Z,12Z)) (MNXM1093766; biggM:pc1819Z182n6)
- H2O (WATER; mnx:WATER), H2O, charge 0, SMILES [H]O[H]

The same reaction in each source database:
- BiGG PLDPC_OLE_LNA_c (Phospholipase D (18:1(9Z)/18:2(9Z,12Z)) (phosphatidylcholine)): Choline C5H14NO + H+ + 1-9-octadecenoyl-2-9,12-octadecadienoyl-sn-glycerol-3-phosphate = H2O H2O + Phosphatidylcholine(18:1(9Z)/18:2(9Z,12Z))
